Organism: Pseudomonas aeruginosa PAO1
Location: Unknown
Specific function: electron carrier activity, heme binding, iron ion binding

Protein: probable cytochrome (PA5491)